Chorismate biosynthesis in Corynebacterium glutamicum (strain ATCC 13032 / DSM 20300 / JCM 1318 / BCRC 11384 / CCUG 27702 / LMG 3730 / NBRC 12168 / NCIMB 10025 / NRRL B-2784 / 534)

Class: Metabolic intermediate biosynthesis

Sub-pathway: chorismate from D-erythrose 4-phosphate and phosphoenolpyruvate
Step 1 of 7: Phospho-2-dehydro-3-deoxyheptonate aldolase, gene aroG (Cgl0990), UniProt P35170, EC 2.5.1.54
  D-erythrose 4-phosphate + phosphoenolpyruvate + H2O = 7-phospho-2-dehydro-3-deoxy-D-arabino-heptonate + phosphate [RHEA:14717]
  Location: Cytoplasm
Step 2 of 7: 3-dehydroquinate synthase, gene aroB (Cgl1621), UniProt Q9X5D2, EC 4.2.3.4
  7-phospho-2-dehydro-3-deoxy-D-arabino-heptonate = 3-dehydroquinate + phosphate [RHEA:21968]
  Cofactors: NAD(+), Co(2+), Zn(2+)
  Location: Cytoplasm
  Function: Catalyzes the conversion of 3-deoxy-D-arabino-heptulosonate 7-phosphate (DAHP) to dehydroquinate (DHQ).
  Evidence for the pathway: by sequence model
Step 3 of 7: 3-dehydroquinate dehydratase, gene aroQ (Cgl0423), UniProt O52377, EC 4.2.1.10
  3-dehydroquinate = 3-dehydroshikimate + H2O [RHEA:21096]
  Function: Catalyzes a trans-dehydration via an enolate intermediate.
Step 4 of 7: Quinate/shikimate dehydrogenase (NAD(+)), gene aroE (Cgl0424), UniProt Q9X5C9, EC 1.1.1.-, 1.1.1.24
  L-quinate + NAD(+) = 3-dehydroquinate + NADH + H(+) [RHEA:22364] PMID:18566515, PMID:23929881
  shikimate + NAD(+) = 3-dehydroshikimate + NADH + H(+) [RHEA:17741] PMID:18566515, PMID:23929881
  Evidence for the pathway: curator inference
Step 5 of 7: Shikimate kinase, gene aroK (Cgl1622), UniProt Q9X5D1, EC 2.7.1.71
  shikimate + ATP = 3-phosphoshikimate + ADP + H(+) [RHEA:13121]
  Cofactors: Mg(2+)
  Location: Cytoplasm
  Function: Catalyzes the specific phosphorylation of the 3-hydroxyl group of shikimic acid using ATP as a cosubstrate.
  Evidence for the pathway: by sequence model
Step 6 of 7: 3-phosphoshikimate 1-carboxyvinyltransferase, gene aroA (Cgl0764), UniProt Q9Z470, EC 2.5.1.19
  3-phosphoshikimate + phosphoenolpyruvate => 5-O-(1-carboxyvinyl)-3-phosphoshikimate + phosphate [RHEA:21256]
  Location: Cytoplasm
  Function: Catalyzes the transfer of the enolpyruvyl moiety of phosphoenolpyruvate (PEP) to the 5-hydroxyl of shikimate-3-phosphate (S3P) to produce enolpyruvyl shikimate-3-phosphate and inorganic phosphate.
  Evidence for the pathway: by sequence model
Step 7 of 7: Chorismate synthase, gene aroC (Cgl1623), UniProt Q9X5D0, EC 4.2.3.5
  5-O-(1-carboxyvinyl)-3-phosphoshikimate = chorismate + phosphate [RHEA:21020]
  Cofactors: FMNH2
  Evidence for the pathway: by sequence model
